Members of one enzyme class:

- flavodoxin--NADP(+) reductase. reduced [flavodoxin] + NADP(+) = oxidized [flavodoxin] + NADPH + 2 H(+)

These make up enzyme class EC 1.19.1.-: Oxidoreductases > Acting on reduced flavodoxin as donor > With NAD(+) or NADP(+) as acceptor.
